5-Carboxy-8-hydroxyquinoline (IOX1) potentiates chemo-immunotherapy
Co-delivery of IOX1 and doxorubicin for antibody-independent cancer chemo-immunotherapy. Jing Liu, et al. Nat Commun. 2021;12:2425. PMC8065121, F1

a IOX1 inhibits the histone demethylase Jumonji domain-containing 1A (JMJD1A) and thus downregulates its downstream β-catenin expression; b it downregulates P-glycoproteins (P-gp) and increases doxorubicin (DOX) concentration of cancer cells, facilitating the immunogenic cell death (ICD); c it downregulates tumour cells’ PD-L1 expression and thus disrupts the PD-1/PD-L1 pathway with T cells. d The synergy of the two effects enables its liposome formula (IOXL) combined with pegylated liposomal DOX (PLD), i.e. IPLD, to inhibit tumour growth. ER: endoplasmic reticulum, CRT: calreticulin, HMGB1: high mobility group box 1, ATP: adenosine triphosphate, iDC: immature dendritic cell, mDC: mature dendritic cell, CTL: cytotoxic T lymphocyte.
